4-hydroxy-3-(4-(2-hydroxyphenyl)phenyl)-6-oxo-7H-thieno(2,3-b)pyridine-5-carbonitrile
Mus musculus, Comparative Toxicogenomics Database, MeSH C512408

4-hydroxy-3-(4-(2-hydroxyphenyl)phenyl)-6-oxo-7H-thieno(2,3-b)pyridine-5-carbonitrile results in increased phosphorylation of protein:
- Prkaa1, Prkaa2 (PMID 39521100)

Interactions in context:
- [4-hydroxy-3-(4-(2-hydroxyphenyl)phenyl)-6-oxo-7H-thieno(2,3-b)pyridine-5-carbonitrile co-treated with Lipopolysaccharides] results in increased expression of MYD88 protein (PMID 28096963)
- dorsomorphin inhibits the reaction [[4-hydroxy-3-(4-(2-hydroxyphenyl)phenyl)-6-oxo-7H-thieno(2,3-b)pyridine-5-carbonitrile co-treated with Lipopolysaccharides] results in increased expression of MYD88 protein] (PMID 28096963)
- 4-hydroxy-3-(4-(2-hydroxyphenyl)phenyl)-6-oxo-7H-thieno(2,3-b)pyridine-5-carbonitrile promotes the reaction [Ethanol results in increased phosphorylation of PRKAA1 protein] (PMID 39521100)
- [PRKAA1 gene co-treated with PRKAA2 gene] affects the susceptibility to 4-hydroxy-3-(4-(2-hydroxyphenyl)phenyl)-6-oxo-7H-thieno(2,3-b)pyridine-5-carbonitrile (PMID 31974165)
- [[PRKAA1 gene co-treated with PRKAA2 gene] affects the susceptibility to 4-hydroxy-3-(4-(2-hydroxyphenyl)phenyl)-6-oxo-7H-thieno(2,3-b)pyridine-5-carbonitrile] which results in increased abundance of Glucose-6-Phosphate (PMID 31974165)
- 4-hydroxy-3-(4-(2-hydroxyphenyl)phenyl)-6-oxo-7H-thieno(2,3-b)pyridine-5-carbonitrile promotes the reaction [Ethanol results in increased phosphorylation of PRKAA2 protein] (PMID 39521100)
- 4-hydroxy-3-(4-(2-hydroxyphenyl)phenyl)-6-oxo-7H-thieno(2,3-b)pyridine-5-carbonitrile inhibits the reaction [Lipopolysaccharides results in increased expression of TLR4 mRNA] (PMID 28096963)
- dorsomorphin inhibits the reaction [4-hydroxy-3-(4-(2-hydroxyphenyl)phenyl)-6-oxo-7H-thieno(2,3-b)pyridine-5-carbonitrile inhibits the reaction [Lipopolysaccharides results in increased expression of TLR4 mRNA]] (PMID 28096963)
- [4-hydroxy-3-(4-(2-hydroxyphenyl)phenyl)-6-oxo-7H-thieno(2,3-b)pyridine-5-carbonitrile co-treated with Lipopolysaccharides] results in increased expression of TNF protein (PMID 28096963)
- dorsomorphin promotes the reaction [[4-hydroxy-3-(4-(2-hydroxyphenyl)phenyl)-6-oxo-7H-thieno(2,3-b)pyridine-5-carbonitrile co-treated with Lipopolysaccharides] results in increased expression of TNF protein] (PMID 28096963)
- 4-hydroxy-3-(4-(2-hydroxyphenyl)phenyl)-6-oxo-7H-thieno(2,3-b)pyridine-5-carbonitrile promotes the reaction [Ethanol results in increased expression of TP53 protein] (PMID 39521100)

Effects on cell and tissue processes:
- [4-hydroxy-3-(4-(2-hydroxyphenyl)phenyl)-6-oxo-7H-thieno(2,3-b)pyridine-5-carbonitrile co-treated with Lipopolysaccharides] results in increased AMP-activated protein kinase activity, in Heart (PMID 28096963)
- 4-hydroxy-3-(4-(2-hydroxyphenyl)phenyl)-6-oxo-7H-thieno(2,3-b)pyridine-5-carbonitrile results in increased AMP-activated protein kinase activity, in Heart (PMID 28096963)
- dorsomorphin inhibits the reaction [[4-hydroxy-3-(4-(2-hydroxyphenyl)phenyl)-6-oxo-7H-thieno(2,3-b)pyridine-5-carbonitrile co-treated with Lipopolysaccharides] results in increased AMP-activated protein kinase activity], in Heart (PMID 28096963)
- dorsomorphin inhibits the reaction [4-hydroxy-3-(4-(2-hydroxyphenyl)phenyl)-6-oxo-7H-thieno(2,3-b)pyridine-5-carbonitrile results in increased AMP-activated protein kinase activity], in Heart (PMID 28096963)
- [[[Glucose co-treated with S 4048] results in increased susceptibility to 4-hydroxy-3-(4-(2-hydroxyphenyl)phenyl)-6-oxo-7H-thieno(2,3-b)pyridine-5-carbonitrile] which results in increased positive regulation of protein autophosphorylation] which results in increased AMP-activated protein kinase activity, in Liver, Hepatocytes, Cells, Cultured (PMID 31974165)
- 4-hydroxy-3-(4-(2-hydroxyphenyl)phenyl)-6-oxo-7H-thieno(2,3-b)pyridine-5-carbonitrile results in decreased glucose 6-phosphate metabolic process, in Liver, Hepatocytes, Cells, Cultured (PMID 31974165)
- [4-hydroxy-3-(4-(2-hydroxyphenyl)phenyl)-6-oxo-7H-thieno(2,3-b)pyridine-5-carbonitrile results in decreased glucose 6-phosphate metabolic process] which results in decreased abundance of Glucose-6-Phosphate, in Liver, Hepatocytes, Cells, Cultured (PMID 31974165)
- 4-hydroxy-3-(4-(2-hydroxyphenyl)phenyl)-6-oxo-7H-thieno(2,3-b)pyridine-5-carbonitrile results in decreased glycolytic process through glucose-6-phosphate, in Liver, Hepatocytes, Cells, Cultured (PMID 31974165)
- 4-hydroxy-3-(4-(2-hydroxyphenyl)phenyl)-6-oxo-7H-thieno(2,3-b)pyridine-5-carbonitrile promotes the reaction [Ethanol results in increased negative regulation of ribosome biogenesis], in Embryo, Mammalian, Neural Crest, Cell Line (PMID 39521100)
- 4-hydroxy-3-(4-(2-hydroxyphenyl)phenyl)-6-oxo-7H-thieno(2,3-b)pyridine-5-carbonitrile promotes the reaction [Ethanol results in increased positive regulation of apoptotic process], in Embryo, Mammalian, Neural Crest, Cell Line (PMID 39521100)
- 4-hydroxy-3-(4-(2-hydroxyphenyl)phenyl)-6-oxo-7H-thieno(2,3-b)pyridine-5-carbonitrile inhibits the reaction [Lipopolysaccharides results in increased positive regulation of neutrophil differentiation], in Blood (PMID 28096963)
- dorsomorphin inhibits the reaction [4-hydroxy-3-(4-(2-hydroxyphenyl)phenyl)-6-oxo-7H-thieno(2,3-b)pyridine-5-carbonitrile inhibits the reaction [Lipopolysaccharides results in increased positive regulation of neutrophil differentiation]], in Blood (PMID 28096963)
- [[Glucose co-treated with S 4048] results in increased susceptibility to 4-hydroxy-3-(4-(2-hydroxyphenyl)phenyl)-6-oxo-7H-thieno(2,3-b)pyridine-5-carbonitrile] which results in increased positive regulation of protein autophosphorylation, in Liver, Hepatocytes, Cells, Cultured (PMID 31974165)
- [4-hydroxy-3-(4-(2-hydroxyphenyl)phenyl)-6-oxo-7H-thieno(2,3-b)pyridine-5-carbonitrile co-treated with Lipopolysaccharides] results in increased positive regulation of protein serine/threonine kinase activity, in Heart (PMID 28096963)
- 4-hydroxy-3-(4-(2-hydroxyphenyl)phenyl)-6-oxo-7H-thieno(2,3-b)pyridine-5-carbonitrile results in increased positive regulation of protein serine/threonine kinase activity, in Heart (PMID 28096963)
- dorsomorphin inhibits the reaction [[4-hydroxy-3-(4-(2-hydroxyphenyl)phenyl)-6-oxo-7H-thieno(2,3-b)pyridine-5-carbonitrile co-treated with Lipopolysaccharides] results in increased positive regulation of protein serine/threonine kinase activity], in Heart (PMID 28096963)
- dorsomorphin inhibits the reaction [4-hydroxy-3-(4-(2-hydroxyphenyl)phenyl)-6-oxo-7H-thieno(2,3-b)pyridine-5-carbonitrile results in increased positive regulation of protein serine/threonine kinase activity], in Heart (PMID 28096963)
